bornyl diphosphate synthase (EC 5.5.1.8): catalytic mechanism

Boronyl diphosphate synthase catalyses the conversion of geranyl diphosphate to boronyl diphosphate. It is a member of the monoterpene synthases, a group of enzymes that catalyse the metal-dependent cyclisation of geranyl diphosphate to a variety of monoterpene products via carbocation intermediates.
Reference protein: (+)-bornyl diphosphate synthase, chloroplastic,  (O81192) of Salvia officinalis (Sage)
Reaction: geranyl diphosphate(3-) (CHEBI:58057) => (+)-bornyl diphosphate(3-) (CHEBI:57293)

Catalytic residues:
- Asp351 (Asp351 in PDB 1n20 chain A, CATH 1.10.600.10): metal ligand
- Asp355 (Asp355 in PDB 1n20 chain A, CATH 1.10.600.10): metal ligand
- Asp496 (Asp496 in PDB 1n20 chain A, CATH 1.10.600.10): metal ligand
- Thr500 (Thr500 in PDB 1n20 chain A, CATH 1.10.600.10): metal ligand
- Glu504 (Glu504 in PDB 1n20 chain A, CATH 1.10.600.10): metal ligand
- Trp323 (Trp323 in PDB 1n20 chain A, CATH 1.10.600.10): electrostatic stabiliser, polar/non-polar interaction, steric role, van der waals interaction
- Phe578 (Phe578 in PDB 1n20 chain A, CATH 1.10.600.10): electrostatic stabiliser, polar/non-polar interaction, steric role, van der waals interaction
- Ile344 (Ile344 in PDB 1n20 chain A, CATH 1.10.600.10): steric role, van der waals interaction
- Val452 (Val452 in PDB 1n20 chain A, CATH 1.10.600.10): steric role, van der waals interaction

Mechanism proposal 1 (rating 3 of 3): Boronyl diphosphate synthase catalyses its reaction by promoting ionisation of the substrate and subsequently using both the departed pyrophosphate group and cation-pi interactions from aromatic residues to stabilise and orientate carbocation intermediates. Initial substrate ionisation is promoted by three Mg2+ ions that stabilise the departing pyrophosphate leaving group. Recapture of the pyrophosphate at C3 to give (3R)-linalyl diphosphate allows rotation around the C2-C3 bond. Re-ionisation now facilitates SN' cyclisation to give the (4R)-alpha-terpinyl cation. The C8 carbocation is likely to be stabilised by cation-pi interactions involving Phe 578 and Trp 323. Further anti-Markovnikov cyclisation gives the 2-boronyl cation that is quenched by pyrophosphate to yield the final product.
Step 1. The substrate undergoes heterolysis. The diphosphate product remains associated with the active site, and the cabocation is delocalised over the three terminal carbon atoms of the intermediate.
Step 2. The diphosphate initiates nucleophilic attack at the C4 carbon, which causes double bond rearrangement and the formation of the linalyl diphosphate intermediate.
Step 3. Isomerisation to linalyl diphosphate allows rotation of the newly formed C2-C3 bond to the cisoid conformer. The linalyl diphosphate undergoes heterolysis. The diphosphate product remains associated with the active site, and the cabocation is delocalised over the three terminal carbon atoms of the intermediate.
Step 4. The terminal double bond adds to the newly formed carbocation in an intramolecular electrophilic addition resulting in a cyclic intermediate.
Step 5. The remaining double bond adds to the newly formed carbocation in an intramolecular electrophilic addition resulting in a bicyclic intermediate.
Step 6. The diphosphate initiates nucleophilic attack at the carbocation, forming the final product.
Chemical components: bimolecular nucleophilic addition, cyclisation, overall product formed, charge delocalisation, intramolecular electrophilic addition, dephosphorylation, heterolysis, overall reactant used, intermediate formation
References: Nonlinear partial differential equations and applications: Bornyl diphosphate synthase: Structure and strategy for carbocation manipulation by a terpenoid cyclase (PMID:12432096); Monoterpene synthases from common sage (Salvia officinalis). cDNA isolation, characterization, and functional expression of (+)-sabinene synthase, 1,8-cineole synthase, and (+)-bornyl diphosphate synthase. (PMID:9614092); doi:10.1021/acscatal.8b00342
